Mrgpra1
Organism: Mus musculus
Protein name: Mas-related G protein-coupled receptor member A1

Ligands in cell-cell communication lists:
- Adm (Pro-adrenomedullin): listed by ConnectomeDB2025; inferred from the human pair; PMID 15823563, 16111673
- Cort (Cortistatin): listed by ConnectomeDB2025; inferred from the human pair; PMID 12915402, 16111673